Pathway figure: Good, the Bad and the New about Uric Acid in Cancer
Paper: The Good, the Bad and the New about Uric Acid in Cancer. Simone Allegrini, et al. Cancers (Basel). 2022 Oct;14(19):4959. PMC9561999, F3

Caption: Effect of UA on carbohydrate and purine metabolism in liver. UA activates fructokinase (enzyme 1), increasing the formation of fructose-1-phosphate (F1P), which activates glucokinase (enzyme 2), by disrupting its interaction with glucokinase regulatory protein, contributing to the increase in the glycolytic flux. UA also activates aldose reductase (enzyme 3), enabling endogenous fructose for-mation through the polyol pathway. Fructose, through up-regulation of transketolase, favors the non-oxidative branch of the pentose phosphate pathway, for the synthesis of ribose-5-phosphate (Rib-5-P), essential for the formation of 5-phosphoribosyl-1-pyrophosphate (PRPP), a precursor of IMP, through the purine de novo synthesis pathway. The purine de novo pathway is also acceler-ated by depletion of adenine nucleotides, caused by a load of fructose (see ), which promotes a release in feedback inhibition of PRPP synthetase (enzyme 4) and amidophosphoribosyltransferase (enzyme 5). Rib-1-P generated during degradation of purine nucleotides by purine nucleoside phosphorylase (enzyme 6) is converted by phosphoribomutase (enzyme 7) to Rib-5-P, contributing to the acceleration of the purine de novo synthesis. G6P: glucose-6-phosphate; Ino: inosine; Hyp: hypoxanthine; Rib-1-P: ribose-1-phosphate; Xan: xanthine; PRA: phosphoribosylamine, : activation; : increase.
